Transcriptional regulation of hepatic mIndy mRNA levels in model organisms and humans
INDY—A New Link to Metabolic Regulation in Animals and Humans. Blanka Rogina. Front Genet. 2017;8:66. PMC5442177, F2

Transcriptional regulation of hepatic mIndy mRNA levels in model organisms and humans. Hepatic mIndy expression levels are upregulated by glucagon released during early starvation via a cAMP and cAMP-responsive-element binding-protein (CREB)-dependent mechanism. A CREB binding site (C-BS) was identified in the promoter region of mINDY. Increased levels of interleukin-6 (IL-6) associated with inflammation and metabolic disease, activate transcription of hepatic mIndy via the signal transducer and activator of transcription 3 (STAT-3) signaling pathway. Diet and benzo[a]pyrene activate aryl hydrocarbon receptor (AhR) and its heterodimerization to AhR nuclear translocator (ARNT). In nucleus AhR activates transcription of mIndy via binding to potential binding site (BS) in the mIndy promoter (). Rifampicin activates the pregnane X receptor (PXR), which increases mIndy transcription by activation of two enhancer modules located upstream of the mIndy (SLC13A5) transcriptional start site (). Increased INDY levels result in higher citrate uptake and its incorporation in lipids, leading to non-alcoholic fatty liver disease (NAFLD), insulin resistance and type 2-diabetes (T2D).

Possible Homo sapiens genes, matched automatically to the figure's text: AHR, ARNT, STAT3, CBS
